Decrease, knickkopf gene leads to Decrease, Chitin laminar organization
Key event relationship 2753, AOP-Wiki
Upstream event: Decrease, knickkopf gene
Downstream event: Decrease, Chitin laminar organization

Part of:
- Knickkopf leading to mortality (AOP 467)